Organism: Homo sapiens

Ligands in cell-cell communication lists:
Phlorizin: listed by MetaLinksDB; metabolite inhibition; score 449

Receptor: SLC5A9
Protein name: Sodium/glucose cotransporter 4